KCNS2 (Homo sapiens): relations recorded in HumanCyc
Pathway Commons derived these pairs by rule from the database's reactions. Any PMIDs belong to those reactions, and may not test the pair.

KCNS2 catalyses a step that follows the step catalysed by SLC24A1.
KCNS2 catalyses a step that precedes the step catalysed by SLC24A1.
KCNS2 controls transport of the chemical potassium(1+) [PMID 9023774, 9230439, 9452476, 9831708, 10025409, 10219239 and 51 more].